MNXR133610: pyridoxal 4-dehydrogenase

Reaction: NADH (MNXM10) + L-Xylono-1,5-lactone (MNXM168197) = L-xylose (MNXM734858) + NAD(+) (MNXM8)
Not balanced or not checked.
EC numbers: 1.1.1.107 (pyridoxal 4-dehydrogenase); 1.1.1.122 (D-threo-aldose 1-dehydrogenase)

The same reaction in each source database:
- SABIO-RK 7996: NAD+ + L-Xylose = NADH + H+ + L-Xylono-1,5-lactone
